Organism: Bacillus subtilis subsp. subtilis str. 168
Source: RegPrecise 3
Regulator type: Transcription factor
Regulation mode: repressor
Size: 3 genes in 2 operons
Method: comparative genomics reconstruction; positions are relative to the first gene's start codon

Regulated operons:
- czcD-czcO. Site: TATATGAACACATGCTCATATA at -116 (score 7.1). Genes: czcD (BSU26650): Cation diffusion facilitator family transporter; czcO (BSU26640): CzcD accessory protein (oxidoreductase).
- cadA. Site: TATATGAGTATATGCTCATATA at -94 (score 7.3). Genes: cadA (BSU33490): Cadmium-transporting ATPase (EC 3.6.3.3).

Regulon: CzrA regulon
Biological process: Zinc resistance; Nickel resistance; Copper resistance; Cobalt resistance; Cadmium resistance
Effector: Zinc ion, (Zn2+); Silver ion, (Ag+); Nickel ion, (Ni2+); Copper ion, (Cu2+); Cobalt ion, (Co2+); Cadmium, ion (Cd2+)
Regulator family: ArsR
Regulator locus tag: BSU19120
Regulog: CzrA - Bacillales
